Possible Homo sapiens genes, matched automatically to the figure's text: EGF, JAK1, JAK2, HES1, NOTCH3

Caption: Activation of EGFR has been linked to the pro-survival signaling pathways, including AKT, STAT3 and RAF/MEK/ERK mitogen-activated protein kinase (MAPK). EGFR mutant lung cancer cells produce high IL6 levels, which subsequently activates the gp130/JAK/STAT3 pathway. Unphosphorylated-STAT3 (U-STAT3), induced due to activation of the STAT3 in response to EGFR mutations or ligands such as IL-6, activates genes such as RANTES.
Paper: Activation of signal transducer and activator of transcription 3 (STAT3) signaling in EGFR mutant non-small-cell lung cancer (NSCLC). Carles Codony-Servat, et al. Oncotarget. 2017 Jul 18;8(29):47305-47316. PMC5564566, F6
Pathway figure: Activation of signal transducer and activator of transcription 3 (STAT3) signaling in EGFR mutant non-small-cell lung cancer (NSCLC)
